Ubp1: innate immunity interactions
Curated in InnateDB. Organism: Mus musculus.

- Complex of 291 interactors (physical association; G3bp1 rna, Mug1 rna, Sepsecs rna, Kif24 rna, Rtn3 rna, Tmem210 rna, Bpifb5 rna, Bcas1 rna, Mamld1 rna, 4933411K16Rik rna, Mfge8 rna, Tead3 rna, Cope rna, P4htm rna, Dnttip1 rna, Rab11fip2 rna, Dnajc10 rna, Src rna, Fbxo28 rna, Fstl4 rna, Mrpl15 rna, Zc3h10 rna, Mob3b rna, Mt4 rna, Bdkrb1 rna, Hmox1 rna, 6030452D12Rik rna, Ubr3 rna, Ikbke rna, Ctnna1 rna, Dcaf7 rna, Kndc1 rna, Camk1g rna, Dcaf5 rna, Hira rna, Ranbp2 rna, Kpnb1 rna, Mink1 rna, BC025446 rna, 1700019G17Rik rna, Ddx17 rna, Taar9 rna, Pgf rna, Mapk8ip2 rna, Rps2 rna, Slc25a4 rna, Chid1 rna, Slc25a1 rna, Pycrl rna, Tmprss3 rna, Gm6460 rna, Draxin rna, Tnxb rna, Fus rna, Rangap1 rna, Stk17b rna, Gtpbp6 rna, Fgfr4 rna, Miox rna, 2310061C15Rik rna, Tnrc6c rna, Nlrc5 rna, Epn1 rna, Dlst rna, Neu1 rna, Asb13 rna, Rere rna, Luc7l2 rna, Srsf1 rna, Ccnc rna, Ebf4 rna, Chd4 rna, Mknk2 rna, Hadh rna, Scarf2 rna, 2310036O22Rik rna, Acsf2 rna, Cxcr4 rna, Ddi2 rna, Mtch2 rna, Zfp692 rna, Ifngr2 rna, March6 rna, Rundc3a rna, Snhg3 rna, Kpna2 rna, Sox15 rna, BC005537 rna, Hdac10 rna, Pcsk7 rna, Npm3 rna, Pfkl rna, Gabarap rna, Serpina10 rna, Ddx51 rna, Sdk2 rna, Csnk1g2 rna, Pi4ka rna, Rnf115 rna, Sumo3 rna, Gnpat rna, Masp2 rna, Tbrg4 rna, Vamp2 rna, Sdf2l1 rna, Alg9 rna, Cth rna, Parvg rna, Tssk5 rna, Sh3rf1 rna, Zranb2 rna, Sec24c rna, Recql5 rna, Psmd6 rna, Parl rna, Rsl24d1 rna, Rnf5 rna, Mdn1 rna, Rab4b rna, Rexo1 rna, Thumpd3 rna, Atp13a2 rna, Pou2af1 rna, Timm23 rna, Chd3 rna, Tmbim6 rna, Ifrd2 rna, Srsf5 rna, Gnas rna, Smg5 rna, Hnrnpab rna, Mal rna, Pex19 rna, Srpr rna, Rnf4 rna, Olfr1163 rna, Traf2 rna, Bap1 rna, Aspa rna, Shisa5 rna, Acaca rna, Ddx50 rna, Olfr684 rna, Rbx1 rna, Coq6 rna, Dtnb rna, Eif4g1 rna, Morc2a rna, Opn5 rna, Anapc2 rna, Lrrc33 rna, Rabggtb rna, Pdia6 rna, Tcf3 rna, Glt8d1 rna, Wdr61 rna, Inhbb rna, Adnp2 rna, Ilf3 rna, Ubp1 rna, Ranbp3 rna, R3hdm1 rna, Mcm7 rna, Xrn2 rna, Hiat1 rna, Mcm4 rna, Pa2g4 rna, P2rx4 rna, Dand5 rna, Slc29a1 rna, Elovl1 rna, Ccna2 rna, Rbm38 rna, Dtymk rna, Appbp2 rna, ORF61 rna, Mef2d rna, Mkrn1 rna, Tkt rna, Ddx49 rna, Dgkz rna, Amy1 rna, Nat10 rna, Ankzf1 rna, Cabin1 rna, Ptp4a2 rna, Lactb2 rna, Pml rna, Imp3 rna, Polr2d rna, Bst2 rna, Emd rna, 2010204K13Rik rna, D4Wsu53e rna, Lrrc71 rna, Rcl1 rna, Arhgap23 rna, Ahcy rna, Bhlhe40 rna, Cyb5r1 rna, Bag3 rna, Ivns1abp rna, Lphn1 rna, Ak2 rna, Spcs3 rna, Tug1 rna, Nedd8 rna, B4galt1 rna, Pitpnm2 rna, 2410001C21Rik rna, Actc1 rna, Rasal1 rna, Rnf123 rna, TDPOZ1 rna, 1300001I01Rik rna, Xrcc6bp1 rna, Rer1 rna, Cyb5b rna, Pcnp rna, Stmn1 rna, Nup62 rna, Gna11 rna, Ncapd2 rna, Dpp7 rna, Vipas39 rna, Arfgap1 rna, Cd72 rna, Mll2 rna, Klhdc2 rna, Mll3 rna, Rmnd1 rna, 2810008D09Rik rna, Wdr77 rna, Slc35c2 rna, Tlk2 rna, Pdcd6 rna, Irf3 rna, Rgl2 rna, Rrnad1 rna, Clk1 rna, BC005624 rna, Zcchc17 rna, Fermt3 rna, Dync1li1 rna, Ing4 rna, Ace rna, Mettl22 rna, Tef rna, Dnaja3 rna, Pafah1b3 rna, Pdcd11 rna, Atp2a1 rna, Sall1 rna, Ctsa rna, Atg4d rna, Rbm6 rna, Slc25a12 rna, Psmb7 rna, Dctn2 rna, Ino80 rna, Chtop rna, Fbxl3 rna, Bmi1 rna, Csnk1d rna, Arl1 rna, Clcn4-2 rna, Tuba3a rna, Oxct1 rna, Trim25 rna, Tbc1d23 rna, Pnp rna, Mbtd1 rna, Trim11 rna, Akt3 rna, Kif1c rna, Prpsap1 rna, Smap2 rna, Larp1 rna, Olfr456 rna, Supt4h1 rna, Spata2 rna, Uhrf1bp1l rna, Sae1 rna). rna immunoprecipitation, B cell, spleen, PMID 23553835